Pathway: malonyl-CoA biosynthesis
Organism: Paenibacillus sp. (strain JDR-2)

Class: Lipid metabolism

Sub-pathway: malonyl-CoA from acetyl-CoA
Step 1 of 1: Acetyl-coenzyme A carboxylase carboxyl transferase subunit beta, gene accD (Pjdr2_4479), UniProt C6D8C0, EC 2.1.3.15
  N(6)-carboxybiotinyl-L-lysyl-[protein] + acetyl-CoA = N(6)-biotinyl-L-lysyl-[protein] + malonyl-CoA [RHEA:54728]
  Cofactors: Zn(2+)
  Location: Cytoplasm
  Function: Component of the acetyl coenzyme A carboxylase (ACC) complex. Biotin carboxylase (BC) catalyzes the carboxylation of biotin on its carrier protein (BCCP) and then the CO(2) group is transferred by the transcarboxylase to acetyl-CoA to form malonyl-CoA.
  Evidence for the pathway: by sequence model
